One subsystem of iNF517, a genome-scale metabolic model of Lactococcus lactis subsp. cremoris MG1363: 90 reactions and 70 genes.

1. Acetaldehyde reversible transport
   Acetaldehyde [extracellular space] ⇌ Acetaldehyde [cytosol]

2. R acetoin diffusion
   R Acetoin [extracellular space] ⇌ R Acetoin [cytosol]

3. Acetate reversible transport via proton symport
   Acetate [extracellular space] + H+ [extracellular space] ⇌ Acetate [cytosol] + H+ [cytosol]

4. Adenine transport in via proton symport
   Adenine [extracellular space] + H+ [extracellular space] ⇌ Adenine [cytosol] + H+ [cytosol]

5. 2 hydroxy 3 methylbutanoate transport
   2 hydroxy 3 methyl butanoate [cytosol] + H+ [cytosol] → 2 hydroxy 3 methyl butanoate [extracellular space] + H+ [extracellular space]

6. 2 hydroxy 3 methylpentanoate transport
   2 hydroxy 3 methyl pentanoate [cytosol] + H+ [cytosol] → 2 hydroxy 3 methyl pentanoate [extracellular space] + H+ [extracellular space]

7. L 2 hydroxycaproate transport
   L 2 hydroxyisocaproate [cytosol] + H+ [cytosol] → L 2 hydroxyisocaproate [extracellular space] + H+ [extracellular space]

8. L 2 hydroxycaproate transport
   L 2 hydroxyisocaproate [cytosol] + H+ [cytosol] ⇌ L 2 hydroxyisocaproate [extracellular space] + H+ [extracellular space]

9. R R  butanediol transport
   R R 2 3 Butanediol [cytosol] ⇌ R R 2 3 Butanediol [extracellular space]

10. 3 methylbutanal transport
   3 methylbutanal [cytosol] ⇌ 3 methylbutanal [extracellular space]

11. 3 methylbutanoic acid transport H symport
   3 methylbutanoic acid [cytosol] + H+ [cytosol] ⇌ 3 methylbutanoic acid [extracellular space] + H+ [extracellular space]

12. Benzaldehyde transport
   Benzaldehyde [cytosol] ⇌ Benzaldehyde [extracellular space]

13. Citrate reversible transport via symport
   Citrate [extracellular space] + H+ [extracellular space] → Citrate [cytosol] + H+ [cytosol] Closed in the default model.

14. CO2 transporter via diffusion
   CO2 [extracellular space] ⇌ CO2 [cytosol]

15. Dihydroxyacetone transport via facilitated diffusion
   Dihydroxyacetone [extracellular space] ⇌ Dihydroxyacetone [cytosol]

16. Diacetyl diffusion
   Diacetyl [cytosol] ⇌ Diacetyl [extracellular space]

17. Deoxyribose transport in via proton symporter
   Deoxyribose [extracellular space] + H+ [extracellular space] → Deoxyribose [cytosol] + H+ [cytosol]

18. 2 Aminoethyl phosphonate AEP transport via ABC system
   2 Aminoethyl phosphonate [extracellular space] + ATP [cytosol] + H2O [cytosol] → 2 Aminoethyl phosphonate [cytosol] + ADP [cytosol] + H+ [cytosol] + Phosphate [cytosol]
   Genes: (LLMG_RS01625 and LLMG_RS01620 and LLMG_RS01635) or (LLMG_RS01625 and LLMG_RS01620 and LLMG_RS01630)

19. Ethanol reversible transport
   Ethanol [extracellular space] ⇌ Ethanol [cytosol]

20. L-alanine transaminase, EC 2.6.1.2
   2-Oxoglutarate + L-Alanine ⇌ L-Glutamate + Pyruvate  (cytosol)
   Genes: LLMG_RS00920

21. Pyruvate transport in via proton symport
   H+ [extracellular space] + Pyruvate [extracellular space] ⇌ H+ [cytosol] + Pyruvate [cytosol]

22. Choline transport via ABC system
   ATP [cytosol] + Choline [extracellular space] + H2O [cytosol] → ADP [cytosol] + Choline [cytosol] + H+ [cytosol] + Phosphate [cytosol]
   Genes: LLMG_RS08550 and LLMG_RS08555

23. Folate transport via proton simport
   Folate [extracellular space] + H+ [extracellular space] ⇌ Folate [cytosol] + H+ [cytosol]

24. Formate transport in via proton symport
   Formate [extracellular space] + H+ [extracellular space] ⇌ Formate [cytosol] + H+ [cytosol]

25. 4 aminobutyrate reversible transport in via proton symport
   4-Aminobutanoate [extracellular space] + H+ [extracellular space] ⇌ 4-Aminobutanoate [cytosol] + H+ [cytosol]

26. Glycoaldehydye reversible transport
   Glycolaldehyde [extracellular space] ⇌ Glycolaldehyde [cytosol]

27. Glycine reversible transport via proton symport
   Glycine [extracellular space] + H+ [extracellular space] → Glycine [cytosol] + H+ [cytosol]

28. Glycine reversible transport via proton symport
   Glycine [extracellular space] + H+ [extracellular space] ⇌ Glycine [cytosol] + H+ [cytosol]
   Genes: LLMG_RS01925 or LLMG_RS01930

29. Iron (II) transport via ABC system
   ATP [cytosol] + Fe2+ [extracellular space] + H2O [cytosol] → ADP [cytosol] + Fe2+ [cytosol] + H+ [cytosol] + Phosphate [cytosol]
   Genes: LLMG_RS01055

30. L-glutamate transport via ABC system, EC 3.6.3.21
   ATP [cytosol] + L-Glutamate [extracellular space] + H2O [cytosol] → ADP [cytosol] + L-Glutamate [cytosol] + H+ [cytosol] + Phosphate [cytosol]
   Genes: LLMG_RS09920 and glnQ

31. Glycine betaine transport via ABC system
   ATP [cytosol] + Glycine betaine [extracellular space] + H2O [cytosol] → ADP [cytosol] + Glycine betaine [cytosol] + H+ [cytosol] + Phosphate [cytosol]
   Genes: (LLMG_RS08550 and LLMG_RS08555) or (LLMG_RS05325 and LLMG_RS05330)

32. Iron (III) transport via ABC system, EC 3.6.3.30
   ATP [cytosol] + Iron (Fe3+) [extracellular space] + H2O [cytosol] → ADP [cytosol] + Iron (Fe3+) [cytosol] + H+ [cytosol] + Phosphate [cytosol]
   Genes: LLMG_RS01785 and LLMG_RS01790 and LLMG_RS01795 and LLMG_RS01800

33. H2O transport via diffusion
   H2O [extracellular space] ⇌ H2O [cytosol]

34. H2s transport (diffusion)
   Hydrogen sulfide [cytosol] ⇌ Hydrogen sulfide [extracellular space]

35. L histidine reversible transport via proton symport
   H+ [extracellular space] + L-Histidine [extracellular space] → H+ [cytosol] + L-Histidine [cytosol]

36. Inosine transport in via proton symport
   H+ [extracellular space] + Inosine [extracellular space] ⇌ H+ [cytosol] + Inosine [cytosol]

37. Lactose transport via proton symport
   H+ [extracellular space] + Lactose [extracellular space] ⇌ H+ [cytosol] + Lactose [cytosol]

38. D galactose transport in via proton symport
   D-Galactose [extracellular space] + H+ [extracellular space] → D-Galactose [cytosol] + H+ [cytosol]
   Genes: LLMG_RS11220

39. D gluconate transport via proton symport
   D Gluconate [extracellular space] + H+ [extracellular space] ⇌ D Gluconate [cytosol] + H+ [cytosol]
   Genes: LLMG_RS12395

40. Guanine reversible transport via proton symport
   Guanine [extracellular space] + H+ [extracellular space] → Guanine [cytosol] + H+ [cytosol]
   Genes: LLMG_RS09575

41. Hypoxanthine reversible transport via proton symport
   H+ [extracellular space] + Hypoxanthine [extracellular space] → H+ [cytosol] + Hypoxanthine [cytosol]
   Genes: LLMG_RS09575

42. L-glutamine transport via ABC system, EC 3.6.3.21
   ATP [cytosol] + L-Glutamine [extracellular space] + H2O [cytosol] → ADP [cytosol] + L-Glutamine [cytosol] + H+ [cytosol] + Phosphate [cytosol]
   Genes: LLMG_RS09715 and LLMG_RS09720

43. Glycerol-3-phosphate : phosphate antiporter
   Glycerol 3-phosphate [extracellular space] + Phosphate [cytosol] → Glycerol 3-phosphate [cytosol] + Phosphate [extracellular space]
   Genes: LLMG_RS02750

44. Glycerol transport via channel
   Glycerol [extracellular space] → Glycerol [cytosol]
   Genes: LLMG_RS05570 or LLMG_RS04450 or LLMG_RS11665

45. L lactate reversible transport via proton symport
   H+ [extracellular space] + L-Lactate [extracellular space] ⇌ H+ [cytosol] + L-Lactate [cytosol]

46. L methionine reversible transport via proton symport
   H+ [extracellular space] + L-Methionine [extracellular space] → H+ [cytosol] + L-Methionine [cytosol]

47. Nicotinic acid transport
   Nicotinate [extracellular space] → Nicotinate [cytosol]

48. L isoleucine reversible transport via proton symport
   H+ [extracellular space] + L-Isoleucine [extracellular space] ⇌ H+ [cytosol] + L-Isoleucine [cytosol]
   Genes: LLMG_RS03390

49. L leucine reversible transport via proton symport
   H+ [extracellular space] + L-Leucine [extracellular space] ⇌ H+ [cytosol] + L-Leucine [cytosol]
   Genes: LLMG_RS03390

50. O2 transport  diffusion
   O2 [extracellular space] → O2 [cytosol] Closed in the default model.

51. Orotic acid transport inout via proton symporter
   H+ [extracellular space] + Orotate [extracellular space] ⇌ H+ [cytosol] + Orotate [cytosol]

52. L lysine reversible transport via proton symport
   H+ [extracellular space] + L-Lysine [extracellular space] ⇌ H+ [cytosol] + L-Lysine [cytosol]
   Genes: LLMG_RS12445 or LLMG_RS01980

53. 4 Aminobenzoate mitochondrial transport via diffusion
   4-Aminobenzoate [cytosol] ⇌ 4-Aminobenzoate [extracellular space]

54. Phenylacetaldehyde transport  extracellular
   Phenylacetaldehyde [cytosol] ⇌ Phenylacetaldehyde [extracellular space]

55. Phenylethylalcohol transport
   Phenylethyl alcohol [cytosol] ⇌ Phenylethyl alcohol [extracellular space]

56. L phenylalanine reversible transport via proton symport
   H+ [extracellular space] + L-Phenylalanine [extracellular space] ⇌ H+ [cytosol] + L-Phenylalanine [cytosol]

57. L malate reversible transport via proton symport
   H+ [extracellular space] + L-Malate [extracellular space] → H+ [cytosol] + L-Malate [cytosol]
   Genes: LLMG_RS08245

58. Manganese transport via ABC system, EC 3.6.3.35
   ATP [cytosol] + H2O [cytosol] + Manganese [extracellular space] → ADP [cytosol] + H+ [cytosol] + Manganese [cytosol] + Phosphate [cytosol]
   Genes: LLMG_RS05770 and LLMG_RS05775 and LLMG_RS05780

59. Ammonia reversible transport
   Ammonium [extracellular space] ⇌ Ammonium [cytosol]
   Genes: LLMG_RS04645

60. Riboflavin transport in via proton symport
   H+ [extracellular space] + Riboflavin [extracellular space] → H+ [cytosol] + Riboflavin [cytosol]

61. Ribose transport in via proton symporter
   H+ [extracellular space] + D-Ribose [extracellular space] → H+ [cytosol] + D-Ribose [cytosol]

62. L serine reversible transport via proton symport
   H+ [extracellular space] + L-Serine [extracellular space] ⇌ H+ [cytosol] + L-Serine [cytosol]

63. Succinate transport via proton symport
   H+ [extracellular space] + Succinate [extracellular space] ⇌ H+ [cytosol] + Succinate [cytosol]

64. D-sorbitol transport via PEP:Pyr PTS
   Phosphoenolpyruvate [cytosol] + D-Sorbitol [extracellular space] → Pyruvate [cytosol] + D-Sorbitol 6-phosphate [cytosol]
   Genes: LLMG_RS00670 and LLMG_RS00675

65. Phosphate transport via ABC system, EC 3.6.3.27
   ATP [cytosol] + H2O [cytosol] + Phosphate [extracellular space] → ADP [cytosol] + H+ [cytosol] + 2 Phosphate [cytosol]
   Genes: LLMG_RS09490 and LLMG_RS09495 and LLMG_RS09500 and LLMG_RS09505 and LLMG_RS09510 and LLMG_RS09515

66. D-serine transport via proton symport
   H+ [extracellular space] + D-Serine [extracellular space] ⇌ H+ [cytosol] + D-Serine [cytosol]
   Genes: LLMG_RS01925 or LLMG_RS01930

67. Putrescine transport via ABC system, EC 3.6.3.31
   ATP [cytosol] + H2O [cytosol] + Putrescine [extracellular space] → ADP [cytosol] + H+ [cytosol] + Phosphate [cytosol] + Putrescine [cytosol]
   Genes: LLMG_RS06730 and LLMG_RS06725 and LLMG_RS06720 and LLMG_RS06715

68. Thymidine transport in via proton symport
   H+ [extracellular space] + Thymidine [extracellular space] → H+ [cytosol] + Thymidine [cytosol]

69. Thiamine transport via ABC system
   ATP [cytosol] + H2O [cytosol] + Thiamin [extracellular space] → ADP [cytosol] + H+ [cytosol] + Phosphate [cytosol] + Thiamin [cytosol]

70. L threonine reversible transport via proton symport
   H+ [extracellular space] + L-Threonine [extracellular space] → H+ [cytosol] + L-Threonine [cytosol]

71. L threonine reversible transport via proton symport
   H+ [extracellular space] + L-Threonine [extracellular space] ⇌ H+ [cytosol] + L-Threonine [cytosol]

72. D-ribose transport via ABC system, EC 3.6.3.17
   ATP [cytosol] + H2O [cytosol] + D-Ribose [extracellular space] → ADP [cytosol] + H+ [cytosol] + Phosphate [cytosol] + D-Ribose [cytosol]
   Genes: LLMG_RS04060 and LLMG_RS04065 and LLMG_RS04070

73. L tryptophan reversible transport via proton symport
   H+ [extracellular space] + L-Tryptophan [extracellular space] ⇌ H+ [cytosol] + L-Tryptophan [cytosol]

74. L tyrosine reversible transport via proton symport
   H+ [extracellular space] + L-Tyrosine [extracellular space] ⇌ H+ [cytosol] + L-Tyrosine [cytosol]

75. Sulfate transport in via proton symport
   H+ [extracellular space] + Sulfate [extracellular space] → H+ [cytosol] + Sulfate [cytosol]
   Genes: LLMG_RS00350

76. L valine reversible transport via proton symport
   H+ [extracellular space] + L-Valine [extracellular space] ⇌ H+ [cytosol] + L-Valine [cytosol]
   Genes: LLMG_RS03390

77. N-Acetyl-D-glucosamine transport via PEP:Pyr PTS
   N-Acetyl-D-glucosamine [extracellular space] + Phosphoenolpyruvate [cytosol] → N-Acetyl-D-glucosamine 6-phosphate [cytosol] + Pyruvate [cytosol]
   Genes: (LLMG_RS00670 and LLMG_RS00675) or (LLMG_RS00670 and LLMG_RS00675)

78. Trehalose transport via PEP:Pyr PTS, EC 2.7.1.69
   Phosphoenolpyruvate [cytosol] + Trehalose [extracellular space] → Pyruvate [cytosol] + Alpha,alpha'-Trehalose 6-phosphate [cytosol]
   Genes: LLMG_RS02305 and LLMG_RS00670 and LLMG_RS00675

79. Mannitol transport via PEP:Pyr PTS
   D-Mannitol [extracellular space] + Phosphoenolpyruvate [cytosol] → D-Mannitol 1-phosphate [cytosol] + Pyruvate [cytosol]
   Genes: (LLMG_RS00140 and LLMG_RS00150) and LLMG_RS00670 and LLMG_RS00675

80. N acetylgalactosamine PTS
   N Acetyl D galactosamine [extracellular space] + Phosphoenolpyruvate [cytosol] → N Acetyl D galactosamine 6 phosphate C8H16NO9P [cytosol] + Pyruvate [cytosol]
   Genes: LLMG_RS00670 and LLMG_RS00675

81. Uracil transport in via proton symport
   H+ [extracellular space] + Uracil [extracellular space] → H+ [cytosol] + Uracil [cytosol]
   Genes: LLMG_RS04555

82. Xanthine transport in via proton symport
   H+ [extracellular space] + Xanthine [extracellular space] → H+ [cytosol] + Xanthine [cytosol]
   Genes: LLMG_RS06815

83. D-glucose transport via PEP:Pyr PTS
   D-Glucose [extracellular space] + Phosphoenolpyruvate [cytosol] → D-Glucose 6-phosphate [cytosol] + Pyruvate [cytosol]
   Genes: (LLMG_RS03760 or LLMG_RS03765 or LLMG_RS03755) and LLMG_RS00670 and LLMG_RS00675

84. D-mannose transport via PEP:Pyr PTS
   D-Mannose [extracellular space] + Phosphoenolpyruvate [cytosol] → D-Mannose 6-phosphate [cytosol] + Pyruvate [cytosol]
   Genes: (LLMG_RS03760 or LLMG_RS03765 or LLMG_RS03755) and LLMG_RS00670 and LLMG_RS00675

85. Cellobiose transport via PEPPyr PTS
   Cellobiose [extracellular space] + Phosphoenolpyruvate [cytosol] → 6-Phospho-beta-D-glucosyl-(1,4)-D-glucose [cytosol] + Pyruvate [cytosol]
   Genes: ((LLMG_RS02225 and LLMG_RS02230 and LLMG_RS02240) and LLMG_RS00670 and LLMG_RS00675) or (LLMG_RS00670 and LLMG_RS00675)

86. D-fructose transport via PEP:Pyr PTS
   D-Fructose [extracellular space] + Phosphoenolpyruvate [cytosol] → D-Fructose 1-phosphate [cytosol] + Pyruvate [cytosol]
   Genes: (LLMG_RS07900 and LLMG_RS00670 and LLMG_RS00675) or ((LLMG_RS03760 or LLMG_RS03765 or LLMG_RS03755) and LLMG_RS00670 and LLMG_RS00675)

87. D-methionine transport via ABC system
   ATP [cytosol] + H2O [cytosol] + D-Methionine [extracellular space] → ADP [cytosol] + H+ [cytosol] + D-Methionine [cytosol] + Phosphate [cytosol]
   Genes: (LLMG_RS01760 and LLMG_RS01755 and LLMG_RS01740) or (LLMG_RS01760 and LLMG_RS01755 and LLMG_RS01730) or (LLMG_RS01760 and LLMG_RS01755 and LLMG_RS01735) or (LLMG_RS01760 and LLMG_RS01755 and LLMG_RS01750)

88. Sucrose transport via PEP:Pyr PTS
   Phosphoenolpyruvate [cytosol] + Sucrose [extracellular space] → Pyruvate [cytosol] + Sucrose 6-phosphate [cytosol]
   Genes: (LLMG_RS00670 and LLMG_RS00675) or (LLMG_RS07195 and LLMG_RS00670 and LLMG_RS00675)

89. L-proline transport via ABC system
   ATP [cytosol] + H2O [cytosol] + L-Proline [extracellular space] → ADP [cytosol] + H+ [cytosol] + Phosphate [cytosol] + L-Proline [cytosol]
   Genes: LLMG_RS05325 and LLMG_RS05330

90. L proline transport out via proton antiport
   H+ [extracellular space] + L-Proline [cytosol] → H+ [cytosol] + L-Proline [extracellular space]

Subsystem: Transport